The suppressive effect of rocuronium on platelet functions
Rocuronium Has a Suppressive Effect on Platelet Function via the P2Y12 Receptor Pathway In Vitro That Is Not Reversed by Sugammadex. Yutaka Murata, et al. Int J Mol Sci. 2020 Sep;21(17):6399. PMC7504164, Figure 5

Proposed mechanism of the suppressive effect of rocuronium on platelet functions. Rocuronium suppresses platelet functions via its morpholine ring by blockade of the P2Y12 receptor signaling pathway. The morpholine ring in rocuronium is not encapsulated by sugammadex.
